DUMP biosynthesis in Saccharomyces cerevisiae (strain ATCC 204508 / S288c) (Baker's yeast)

Class: Pyrimidine metabolism

Sub-pathway: dUMP from dCTP (dUTP route)
Step 2 of 2: Deoxyuridine 5'-triphosphate nucleotidohydrolase, gene DUT1 (YBR252W), UniProt P33317, EC 3.6.1.23
  dUTP + H2O => dUMP + diphosphate + H(+) [RHEA:10248] PMID:21548881
  Cofactors: Mg(2+)
  Function: Involved in nucleotide metabolism via production of dUMP, the immediate precursor of thymidine nucleotides, and decreases the intracellular concentration of dUTP so that uracil cannot be incorporated into DNA (PubMed:21548881, PubMed:8223452). Shows a significant activity against dITP, another potentially mutagenic nucleotide (PubMed:21548881).
  Evidence for the pathway: experimental (PMID:21548881)
